UDP-N-acetyl-alpha-D-glucosamine biosynthesis in Streptococcus pyogenes serotype M6 (strain ATCC BAA-946 / MGAS10394)

Class: Nucleotide-sugar biosynthesis

Sub-pathway: N-acetyl-alpha-D-glucosamine 1-phosphate from alpha-D-glucosamine 6-phosphate (route II)
Step 2 of 2: Bifunctional protein GlmU, gene glmU (M6_Spy0386), UniProt Q5XDJ2, EC 2.7.7.23, 2.3.1.157
  alpha-D-glucosamine 1-phosphate + acetyl-CoA = N-acetyl-alpha-D-glucosamine 1-phosphate + CoA + H(+) [RHEA:13725]
  N-acetyl-alpha-D-glucosamine 1-phosphate + UTP + H(+) = UDP-N-acetyl-alpha-D-glucosamine + diphosphate [RHEA:13509]
  Cofactors: Mg(2+)
  Location: Cytoplasm
  Function: Catalyzes the last two sequential reactions in the de novo biosynthetic pathway for UDP-N-acetylglucosamine (UDP-GlcNAc). The C-terminal domain catalyzes the transfer of acetyl group from acetyl coenzyme A to glucosamine-1-phosphate (GlcN-1-P) to produce N-acetylglucosamine-1-phosphate (GlcNAc-1-P), which is converted into UDP-GlcNAc by the transfer of uridine 5-monophosphate (from uridine 5-triphosphate), a reaction catalyzed by the N-terminal domain.
  Evidence for the pathway: by sequence model

Sub-pathway: UDP-N-acetyl-alpha-D-glucosamine from N-acetyl-alpha-D-glucosamine 1-phosphate
Step 1 of 1: Bifunctional protein GlmU, gene glmU (M6_Spy0386), UniProt Q5XDJ2, EC 2.7.7.23, 2.3.1.157
  alpha-D-glucosamine 1-phosphate + acetyl-CoA = N-acetyl-alpha-D-glucosamine 1-phosphate + CoA + H(+) [RHEA:13725]
  N-acetyl-alpha-D-glucosamine 1-phosphate + UTP + H(+) = UDP-N-acetyl-alpha-D-glucosamine + diphosphate [RHEA:13509]
  Cofactors: Mg(2+)
  Location: Cytoplasm
  Function: Catalyzes the last two sequential reactions in the de novo biosynthetic pathway for UDP-N-acetylglucosamine (UDP-GlcNAc). The C-terminal domain catalyzes the transfer of acetyl group from acetyl coenzyme A to glucosamine-1-phosphate (GlcN-1-P) to produce N-acetylglucosamine-1-phosphate (GlcNAc-1-P), which is converted into UDP-GlcNAc by the transfer of uridine 5-monophosphate (from uridine 5-triphosphate), a reaction catalyzed by the N-terminal domain.
  Evidence for the pathway: by sequence model
